Uridine Diphosphate Glucose
Homo sapiens, Comparative Toxicogenomics Database, MeSH D014532

Uridine Diphosphate Glucose binds to protein:
- GALE (PMID 25526675)

Interactions in context:
- [Uridine Diphosphate Glucose co-treated with NAD] binds to UXS1 protein (PMID 25526675)

Effects on cell and tissue processes:
- [Methotrexate affects pyrimidine nucleotide metabolic process] which results in decreased abundance of Uridine Diphosphate Glucose, in Lymphocytes, Cell Line, Tumor (PMID 36531023)
- [epigallocatechin gallate affects regulation of cellular metabolic process] which results in decreased abundance of Uridine Diphosphate Glucose, in HT29 Cells (PMID 32512070)
- [[Plasticizers co-treated with Cosmetics co-treated with Flame Retardants co-treated with perfluorooctanoic acid co-treated with Phytoestrogens] affects UDP-glucose metabolic process] which affects the abundance of Uridine Diphosphate Glucose, in MCF-7 Cells (PMID 33325755)
- [sodium arsenite affects uridine metabolic process] which results in increased abundance of Uridine Diphosphate Glucose, in Hep G2 Cells (PMID 38734222)
